Dihydroxyindole (cpd01789) in ModelSEED biochemistry

formula C8H7NO2, charge 0, mass 149.0; SMILES Oc1[nH]c2ccccc2c1O; InChIKey PGNRLPTYNKQQDY-UHFFFAOYSA-N

Synonyms: 1H-indole-2,3-diol; 2,3-Dihydroxyindole; 2,3-dihydroxyindole

KEGG C02775; MetaCyc CPD-243; ChEBI 17828

Formed in:
- O2 + 2 H+ + Indoxyl => H2O + Dihydroxyindole (rxn02838)
Consumed in:
- O2 + Dihydroxyindole => CO2 + H+ + Anthranilate (rxn00724, EC 1.13.11.23)